MNXR118246: 3alpha-hydroxysteroid dehydrogenase (Re-specific)

Reaction: NAD(P) (MNXM137) + a 3alpha-hydroxysteroid (MNXM734975) = NAD(P)H (MNXM162231) + a 3-oxosteroid (MNXM734939)
Not balanced or not checked.
Compounds:
- NAD(P) (MNXM137; metacycM:NAD-P-OR-NOP), C21H25N7O14P2*, charge -1, SMILES [*]O[C@@H]1[C@H](O)[C@@H](COP(=O)([O-])OP(=O)([O-])OC[C@H]2O[C@@H]([N+]3=CC=CC(C(N)=O)=C3)[C@H](O)[C@@H]2O)O[C@H]1N1C=NC2=C(N)N=CN=C21
- a 3alpha-hydroxysteroid (MNXM734975; chebi:36835), C19H31O*, charge 0, SMILES [*]C1CCC2C3CCC4C[C@H](O)CCC4(C)C3CCC12C
- NAD(P)H (MNXM162231; metacycM:NADH-P-OR-NOP), C21H26N7O14P2*, charge -2, SMILES [*]O[C@@H]1[C@H](O)[C@@H](COP(=O)([O-])OP(=O)([O-])OC[C@H]2O[C@@H](N3C=CCC(C(N)=O)=C3)[C@H](O)[C@@H]2O)O[C@H]1N1C=NC2=C1N=CN=C2N
- a 3-oxosteroid (MNXM734939; chebi:47788), C19H29O*, charge 0, SMILES [*]C1CCC2C3CCC4CC(=O)CCC4(C)C3CCC12C
EC numbers: 1.1.1.213 (3alpha-hydroxysteroid dehydrogenase (Re-specific)); 1.1.1.357 (3alpha-hydroxysteroid 3-dehydrogenase); 1.1.1.50 (3alpha-hydroxysteroid 3-dehydrogenase (Si-specific))

The same reaction in each source database:
- MetaCyc RXN-13688: a 3alpha-hydroxysteroid + NAD(P)+ = a 3-oxosteroid + NAD(P)H + H+
- ModelSEED rxn43853: NAD-P-OR-NOP + 3-alpha-Hydroxysteroids = H+ + 3-Oxosteroids + NADH-P-OR-NOP
